Organism: Escherichia coli K-12
EC: 1.3.1.n3
Copies in the complex: 2

Function:
Catalyzes the metal-independent reduction of curcumin to dihydrocurcumin (DHC) as an intermediate product, followed by further reduction to tetrahydrocurcumin (THC) as an end product. It also acts on 3-octene-2-one, 3-hepten-2-one, resveratrol, and trans-2-octenal.

Reactions catalysed:
Curcumin + Hydrogen Ion + NADPH => NADP + Dihydrocurcumin
Dihydrocurcumin + Hydrogen Ion + NADPH => Tetrahydrocurcumin + NADP

Enzyme or complex: NADPH-dependent curcumin/dihydrocurcumin reductase (curA, UniProt P76113)